Molecular mechanism of mitochondrial dysfunction modulating the relationship between chronic liver disease
Progress of mitochondrial and endoplasmic reticulum-associated signaling and its regulation of chronic liver disease by Chinese medicine. Yang Zheng, et al. World J Hepatol. 2024 Apr 27;16(4). PMC11056900, F1

Molecular mechanism of mitochondrial dysfunction modulating the relationship between chronic liver disease. Increasing electron transport chain (ETC) leads to excess reactive oxygen species (ROS), causing corresponding metabolic changes and ultimately ETC dysfunction. Alcohol metabolism, which decreases GSH levels in mitochondria, increases ROS production and causes iron death. Interfering with autophagy by silencing Parkin led to enhanced apoptotic signaling, while SIRT3 increased BNIP3 expression in hepatocytes via the ERK-cAMP pathway, promoting BNIP3-mediated mitochondrial autophagy. Mitochondrial injury can lead to mtDNA leakage, which triggers an inflammatory response through the cGAS-String pathway. cGAS-STRING signaling pathway key molecules, cGAS, STING, and IRF3 expression levels, as well as the downstream NF-κB nuclear translocation, were significantly increased, and at the same time, it caused the accumulation of TDP-43 in the mitochondria of hepatocytes, which induced mitochondrial damage. Inflammatory response significantly increased the expression levels of NLRP3, caspasel and IL-1β in the liver, resulting in iron accumulation and lipid accumulation. ETC: Electron transport chain; ROS: Reactive oxygen species

Candidate Homo sapiens genes, from OCR of the figure and alias matching: CGAS, IRF3, SIRT3, NLRP3, BNIP3, STAT1, MCU
